Organism: Saccharomyces cerevisiae S288C
EC: 1.1.1.34
Specific function: One of 2 isozymes that catalyze the conversion of HMG-CoA to mevalonate. It is the rate-limiting enzyme of the sterol biosynthesis pathway. Involved in ergosterol biosynthesis.
Domains: HMG-CoA_red (PF00368), HPIH (PF13323), Sterol-sensing (PF12349)

Pathways
(R)-mevalonate biosynthesis; Biosynthesis of secondary metabolites (map01110); Terpenoid backbone biosynthesis (map00900)

Associated metabolites
HMG-CoA

Gene Ontology
Biological process: ergosterol biosynthetic process; isopentenyl diphosphate biosynthetic process, mevalonate pathway; isoprenoid biosynthetic process; sterol biosynthetic process; coenzyme A metabolic process
Cellular component: peroxisomal membrane; nuclear periphery; nuclear envelope; integral to membrane; endoplasmic reticulum membrane
Molecular function: hydroxymethylglutaryl-CoA reductase activity; hydroxymethylglutaryl-CoA reductase (NADPH) activity

References
PMID 24374639, PMID 17330950, PMID 19779198, PMID 3065625, PMID 3526336, PMID 8744950, PMID 14562095, PMID 9169872, PMID 9292983

Protein: 3-hydroxy-3-methylglutaryl-coenzyme A reductase 1 (gene HMG1, UniProt P12683, HMDBP13620); also called HMG-CoA reductase 1